Ligand: LTBR
Organism: Homo sapiens
Protein name: Tumor necrosis factor receptor superfamily member 3

Receptors in cell-cell communication lists:
LTB (Lymphotoxin-beta): listed by Baccin 2019 (via LIANA); most lists have ligand and receptor the other way round